DNA damage-binding protein 1 (gene DDB1, UniProt Q16531, HMDBP10932, locus 11q12-q13); also called DDB p127 subunit, DDBa, DNA damage-binding protein a, Damage-specific DNA-binding protein 1, HBV X-associated protein 1, UV-DDB 1, UV-damaged DNA-binding factor, UV-damaged DNA-binding protein 1, XAP-1, XPCe, XPE-BF, XPE-binding factor, Xeroderma pigmentosum group E-complementing protein

Organism: Homo sapiens
Location: Nucleus; Cytoplasm
General function: Involved in nucleic acid binding
Specific function: Required for DNA repair. Binds to DDB2 to form the UV- damaged DNA-binding protein complex (the UV-DDB complex). The UV- DDB complex may recognize UV-induced DNA damage and recruit proteins of the nucleotide excision repair pathway (the NER pathway) to initiate DNA repair. The UV-DDB complex preferentially binds to cyclobutane pyrimidine dimers (CPD), 6-4 photoproducts (6-4 PP), apurinic sites and short mismatches. Also appears to function as a component of numerous distinct DCX (DDB1-CUL4-X-box) E3 ubiquitin-protein ligase complexes which mediate the ubiquitination and subsequent proteasomal degradation of target proteins. The functional specificity of the DCX E3 ubiquitin- protein ligase complex is determined by the variable substrate recognition component recruited by DDB1. DCX(DDB2) (also known as DDB1-CUL4-ROC1, CUL4-DDB-ROC1 and CUL4-DDB-RBX1) may ubiquitinate histone H2A, histone H3 and histone H4 at sites of UV-induced DNA damage. The ubiquitination of histones may facilitate their removal from the nucleosome and promote subsequent DNA repair. DCX(DDB2) also ubiquitinates XPC, which may enhance DNA-binding by XPC and promote NER. DCX(DTL) plays a role in PCNA-dependent polyubiquitination of CDT1 and MDM2-dependent ubiquitination of TP53 in response to radiation-induced DNA damage and during DNA replication. DCX(ERCC8) (the CSA complex) plays a role in transcription-coupled repair (TCR). May also play a role in ubiquitination of CDKN1B/p27kip when associated with CUL4 and SKP2
Domains: CPSF_A (PF03178)

Associated metabolites:
Pyrimidine; Cyclobutane

Gene Ontology:
Component: nucleus; intracellular membrane-bounded organelle; membrane-bounded organelle; organelle
Function: binding; nucleic acid binding

References:
PMID 14702039, PMID 15489334, PMID 19608861, PMID 16554811, PMID 16678110, PMID 8530102, PMID 9632823, PMID 10777491, PMID 11673459, PMID 12732143, PMID 15882621, PMID 16223728, PMID 16260596, PMID 17079684, PMID 16527807, PMID 16949367, PMID 16964240, PMID 17041588, PMID 16473935, PMID 18593899, PMID 7815490, PMID 8538642, PMID 11531405, PMID 12743284, PMID 15448697, PMID 14739464, PMID 16227264, PMID 16482215, PMID 16407242, PMID 16407252, PMID 16940174, PMID 18381890, PMID 18606781, PMID 18332868, PMID 16413485